Reaction: O-sinapoylcholine = (E)-sinapate + choline
Not balanced or not checked.

The same reaction in each source database:
- ModelSEED: Sinapine = Choline + Sinapate

Names: SINAPINE-ESTERASE-RXN; reac_1315

Source identifiers: ModelSEED rxn31077
MetaNetX MNXR179630
